Homer2 (MGI:MGI:1347354)
Organism: Mus musculus
Type: Gene Ontology causal activity model

Annotated activities:
- Homer2 has actin binding [direct assay: PMID 10493740]
- Homer2 acts causally upstream of or within regulation of G protein-coupled receptor signaling pathway (occurs in pancreatic acinar cell; occurs in pancreatic acinus) [direct assay: PMID 12860966]
- Homer2 acts causally upstream of or within behavioral response to cocaine [mutant phenotype: PMID 15294147]
- Homer2 acts causally upstream of or within G protein-coupled glutamate receptor signaling pathway [author statement supported by traceable reference: PMID 10493740]
- Homer2 acts causally upstream of or within calcium-mediated signaling (occurs in pancreatic acinus; occurs in pancreatic acinar cell) [mutant phenotype: PMID 12860966]
- Homer2 has protein binding; input Grm1 [physical interaction: PMID 10493740]
- Homer2 has synaptic receptor adaptor activity [direct assay: PMID 10493740]
Other statements:
- Homer2 (located in apical part of cell (part of pancreatic acinar cell; part of pancreatic acinus)) [direct assay: PMID 12860966]
- Homer2 (located in cytoplasm) [mutant phenotype: PMID 10493740]